Kinase: Dapk3 (death-associated protein kinase 3)
Organism: Mus musculus
Source: PhosphoSitePlus kinase-substrate dataset
Notation: residue and position, then seven residues on each side, with modifiable residues in lower case

Substrates (3):
- Dapk3 (death-associated protein kinase 3): T265 KDPKRRMtIAQSLEH in Pkinase (in vitro)
- Myl2 (myosin, light polypeptide 2, regulatory, cardiac, slow): S15 kRIEGGssNVFsMFE (in vitro)
- Myl9 (myosin, light polypeptide 9, regulatory): S20 KRPQRAtsNVFAMFD (in vivo and in vitro, human kinase); T19 KKRPQRAtsNVFAMF (in vivo and in vitro, human kinase)
